Coenzyme F0 biosynthesis in Methanosphaerula palustris (strain ATCC BAA-1556 / DSM 19958 / E1-9c)

Class: Cofactor biosynthesis

Member: 7,8-didemethyl-8-hydroxy-5-deazariboflavin synthase, gene cofG (Mpal_0976), UniProt B8GGS3, EC 4.3.1.32
  5-amino-5-(4-hydroxybenzyl)-6-(D-ribitylimino)-5,6-dihydrouracil + S-adenosyl-L-methionine = 7,8-didemethyl-8-hydroxy-5-deazariboflavin + 5'-deoxyadenosine + L-methionine + NH4(+) + H(+) [RHEA:55204]
  Cofactors: [4Fe-4S] cluster
  Function: Catalyzes the radical-mediated synthesis of 7,8-didemethyl-8-hydroxy-5-deazariboflavin from 5-amino-5-(4-hydroxybenzyl)-6-(D-ribitylimino)-5,6-dihydrouracil.
  Evidence for the pathway: by sequence model
Member: 5-amino-6-(D-ribitylamino)uracil--L-tyrosine 4-hydroxyphenyl transferase, gene cofH (Mpal_0050), UniProt B8GI94, EC 2.5.1.147
  5-amino-6-(D-ribitylamino)uracil + L-tyrosine + S-adenosyl-L-methionine = 5-amino-5-(4-hydroxybenzyl)-6-(D-ribitylimino)-5,6-dihydrouracil + 2-iminoacetate + 5'-deoxyadenosine + L-methionine + H(+) [RHEA:55200]
  Cofactors: [4Fe-4S] cluster
